Phenazine biosynthesis (SABIO-RK pathway)

1. L-Glutamine + Chorismate <-> Pyruvate + L-Glutamate + Anthranilate
   anthranilate synthase (EC 4.1.3.27): Arabidopsis thaliana ASA1 (P32068), ASB1 (Q42565); Catharanthus roseus asa (Q9AW95); Escherichia coli trpE (P00895), trpGD (P00904); Pseudomonas putida trpE (P20579), pabA (Q88QR8); Saccharomyces cerevisiae TRP2 (P00899), TRP3 (P00937); Salmonella typhimurium trpE (P00898), trpGD (P00905)
   inhibitors (-): Iodoacetic acid; L-Tryptophan; Tryptophan
   cofactors: Mg2+
2. ATP + Coenzyme A + Anthranilate <-> Diphosphate + AMP + Anthranilyl-CoA